# Carbohydrate metabolism
Organism: Homo sapiens
Source: UniProt keyword, keyword

Members (91):
1. AKT1, AKT2, AMDHD2, AMY1A, AMY1B, AMY1C, AMY2A, AMY2B, B3GLCT, CHIA, CHIT1, CHST1, CHST10, CHST11, CHST12, CHST13, CHST14, CHST2, CHST3, CHST4, CHST5, CHST6, CHST7, CHST8, CHST9, DCXR, DLAT, EPM2A, FBP1, FBP2, FUT9, G6PD, GALE, GALK1, GALM, GALT, GCKR, GNPDA1, GNPDA2, GSK3A, GSK3B, H6PD, HSD17B14, IGF2, INS, INSR, KHK, MLEC, NANP, NEU1
2. NEU2, NEU3, NEU4, NPL, PDHA1, PDHA2, PDHB, PGM1, PGM2, PGM2L1, PGM3, PGP, PHKA1, PHKA2, PHKB, PHKG1, PHKG2, POFUT1, POFUT2, PPP1CA, PPP1CB, PPP1CC, PPP1R1A, PPP1R2, PPP1R2B, PPP1R2P1, PPP1R3A, PPP1R3B, PPP1R3C, PPP1R3D, PPP1R3E, PYGB, PYGL, PYGM, RBKS, RPE, RPEL1, STBD1, UGDH, XYLB, YDJC